Pathway figure: Anti fibrotic effect in attenuating liver fibrosis
Paper: The role of PI3k/AKT signaling pathway in attenuating liver fibrosis: a comprehensive review. Emad Shamsan, et al. Front Med (Lausanne). 2024;11(NA). PMC10999701, F4
Candidate Homo sapiens genes, from OCR of the figure and alias matching: KATNB1, F11R, TSTD1, NFKB1, SOD1, SOD2, SOD3, TIMP1, SMAD1, SMAD4, SMAD5, SMAD6, SMAD7, SMAD9, SMAD2, SMAD3, FOXO1, IL6, LTA, MMP3, IL10, COL1A1, COL1A2, SMN1, IFI27, PSMD9, ZNRD2, DCTN6, TMED7, H3P23, CDKN1A, TCEAL1, NSG1, H3P16, FUT1

Caption: Mechanism of anti fibrotic effect in attenuating liver fibrosis. (1) Ant fibrotic effect decreases phosphorylation of Akt and FoxO1, which leads to FoxO1 nuclear translocation. This event leads to the upregulation of p21 and p27 protein expression, inducing G0/G1 phase arrest and subsequently inhibiting the proliferation of hepatic stellate cells (HSCs), (2) this diagram illustrates how the PI3K/AKT signaling pathway reduces liver fibrosis by inhibiting collagen, α-SMA, and HSC activation. The pathway’s activation leads to the inhibition of profibrogenic gene expression, possibly through NF-κB inhibition via AKT activation. AKT also regulates the TGF-β signaling pathway, inhibiting downstream effects and contributing to anti-fibrotic actions. The suppression of TGF-β signaling is highlighted as a key aspect of the pathway’s anti-fibrotic effects
